Protein: MAPRE3 (microtubule associated protein RP/EB family member 3)
Species: Homo sapiens
Database: PhosphoSitePlus regulatory sites
Protein type: Microtubule-binding
UniProt: Q9UPY8

Modified sites with a known effect (2):
- S162 phosphorylation: TAVPQRTsPTGPKNM | function: molecular association, regulation; protein conformation | process: cell adhesion, induced; cytoskeletal reorganization | protein binding: PPP3CA (disrupted) | note: inhibits persistent microtubule growth and supports adherens junctions integrity;  destabilizes EB3 dimers | PMID 23159740
- S176 phosphorylation: MQTSGRLsNVAPPCI | function: protein stabilization; molecular association, regulation; ubiquitination | process: cell cycle regulation; cytoskeletal reorganization | protein binding: SIAH1 (disrupted) | note: controls microtubule dynamics-cell spreading and adhesion, induces midbody microtubule stability | PMID 19696028; 23712260
